A KEGG ortholog group

[Pathways]
- Glycosylphosphatidylinositol (GPI)-anchor biosynthesis (map00563)
- Metabolic pathways (map01100)

[Diseases]
- Early infantile epileptic encephalopathy (H00606)
- Inherited glycosylphosphatidylinositol deficiencies (H01489)

The ortholog described above: GPI-anchor transamidase subunit S
KEGG ortholog K05291
Symbol: PIGS

[Genes in model organisms]
- Homo sapiens (human): PIGS
- Mus musculus (house mouse): Pigs
- Drosophila melanogaster (fruit fly): PIG-S
- Caenorhabditis elegans (nematode): pigs-1
- Saccharomyces cerevisiae (budding yeast): GPI17
- Arabidopsis thaliana (thale cress): AT3G07180
- Rattus norvegicus (rat): Pigs
- Danio rerio (zebrafish): pigs
- Oryza sativa japonica (Japanese rice): 4324979

[References]
- Ohishi K et al. PIG-S and PIG-T, essential for GPI anchor attachment to proteins, form a complex with GAA1 and GPI8. EMBO J 20:4088-98 (2001) doi:10.1093/emboj/20.15.4088
